# Checkpoint
Organism: Homo sapiens
Source: ICELLNET, family

Members (67):
- BTLA, CD160, CD226, CD27, CD274, CD28, CD40, CD40LG, CD70, CD80, CD86, CD96, CEACAM1, CLEC4G, CTLA4, FGL1, HAVCR2, HHLA2, HLA-A, HLA-B, HLA-C, HLA-DPA1, HLA-DPB1, HLA-DQA1, HLA-DQA2, HLA-DQB1, HLA-DQB2, HLA-DRA, HLA-DRB1, HLA-DRB3, HLA-DRB4, HLA-DRB5, HLA-F, HLA-G, HMGB1, ICOS, ICOSLG, KIR2DL1, KIR2DL2, KIR2DL3, KIR2DL4, KIR3DL1, KIR3DL2, KIR3DL3, LAG3, LGALS3, LGALS9, NCR3, NCR3LG1, NECTIN1
- NECTIN2, NECTIN3, PDCD1, PDCD1LG2, PVR, PVRIG, TAFA2, TIGIT, TMIGD2, TNFRSF14, TNFRSF18, TNFRSF4, TNFRSF9, TNFSF18, TNFSF4, TNFSF9, VTCN1